nemonapride
Rattus norvegicus, Comparative Toxicogenomics Database, MeSH C030265

Nemonapride binds to protein:
- Drd2 (PMID 7503767)

Interactions in context:
- Cinnarizine inhibits the reaction [nemonapride binds to DRD2 protein] (PMID 7503767)
- Flunarizine inhibits the reaction [nemonapride binds to DRD2 protein] (PMID 7503767)
